A KEGG ortholog group

Reactions catalysed
  Tryprostatin B + [Reduced NADPH---hemoprotein reductase] + Oxygen <=> 6-Hydroxytryprostatin B + [Oxidized NADPH---hemoprotein reductase] + H2O (R10321)

Pathways
  Staurosporine biosynthesis (map00404)
  Metabolic pathways (map01100)
  Biosynthesis of secondary metabolites (map01110)

Modules
  Fumitremorgin alkaloid biosynthesis, tryptophan + proline => fumitremorgin C/A (M00786)

Functional classification
  KEGG Orthology (KO) > Brite Hierarchies > Protein families: metabolism > Cytochrome P450
  Enzymes > 1. Oxidoreductases > 1.14  Acting on paired donors, with incorporation or reduction of molecular oxygen > 1.14.14  With reduced flavin or flavoprotein as one donor, and incorporation of one atom of oxygen into the other donor > 1.14.14.118  this ortholog
  Cytochrome P450 > Cytochrome P450, fungi type > CYP5076 family

This ortholog is tryprostatin B 6-hydroxylase.
KEGG ortholog K17475
Symbol: FTMC, CYP5076C
EC: 1.14.14.118

Cross-references
  COG: COG2124

References
  Kato N et al. Identification of cytochrome P450s required for fumitremorgin biosynthesis in Aspergillus fumigatus. Chembiochem 10:920-8 (2009) doi:10.1002/cbic.200800787
